Caption: Glucose enters the β cell via GLUT transporters and is converted to glucose-6-phosphate (G6P) by glucokinase (GK), the first, committed step of glycolysis. Downstream, the stimulus-secretion coupling pathway, culminating in the accumulation of intracellular Ca2+, regulates insulin secretion but also contributes to β-cell proliferation via calcineurin/nuclear factor of activated T-cells (NFAT) and the carbohydrate-responsive element-binding protein (ChREBP). ChREBP is retained in the cytoplasm by Sorcin at low glucose concentrations but translocates to the nucleus upon glucose stimulation. In parallel, glucose metabolism regulates LKB1/AMPK/mTOR signaling to promote cell cycle activation.
Paper: Nutrient regulation of pancreatic β-cell proliferation. Valentine S. Moullé, et al. Biochimie. ;143:10-17. PMC5714692, Figure 1
Pathway figure: Nutrient regulation of pancreatic Beta-cell proliferation
